CD19 (Homo sapiens): relations recorded in PhosphoSitePlus

CD19 has its phosphorylation controlled by ABL1 [PMID 11120811, 21552520, 24667141]; LYN [PMID 7687428, 10201980, 10933394, 16497976, 21394647, 21552520 and 1 more].